One subsystem of Published model mus_musculus, a genome-scale metabolic model of an organism that the file does not name: 2 reactions.
The model file names no subsystems; reactions are grouped by the subsystem or pathway that their identifiers have in BiGG, VMH, KEGG or MetaCyc, so a group may be only a fragment of its pathway.

- Carbonic acid <=> H2O + CO2 in the cytosol. Carbonic acid hydro-lyase, no gene assigned.
- Carbonic acid_mt [mitochondria] <=> H2O_mt [cytosol] + CO2_mt [cytosol]. Carbonic acid hydro-lyase, no gene assigned.

Subsystem: Nitrogen metabolism